methanogenesis from tetramethylammonium

4 reactions in ModelSEED biochemistry, ordered through shared intermediates.

1. tetramethylammonium-corrinoid protein Co-methyltransferase (rxn24641): H+ + artilacer + MtqC-Proteins <=> (CH3)3N + Methylated-MtqC-Proteins. EC 2.1.1.252
2. [methyl-(Co(III) tetramethylammonium-specific corrinoid protein]:coenzyme M methyltransferase (rxn24642): CoM + Methylated-MtqC-Proteins <=> H+ + Methyl CoM + MtqC-Proteins. EC 2.1.1.253
3. unnamed reaction (rxn44844): H+ + artilacer + MtqC-Proteins <=> (CH3)3N. EC 2.1.1.252
4. unnamed reaction (rxn45638): CoM + Methylated-MtqC-Proteins <=> H+ + MtqC-Proteins. EC 2.1.1.253

Classes: Anaerobic Respiration; ; Generation of Precursor Metabolite and Energy

Contained in: Methanogenesis